Organism: Homo sapiens

Regulation collected from pathway and interaction resources:
- LPL (Lipoprotein lipase) activates [this gene product] [HINT, HPRD, Wang; PMID 10727238, 11579204]
- HNF4A (Hepatocyte nuclear factor 4-alpha) acts on [this gene product] [SPIKE; PMID 9651383]
- Signalling regulators without a cited paper, each activates [this gene product]: APOA5, NR1H4 [Wang]
- PPARA (Peroxisome proliferator-activated receptor alpha) induces transcription of [this gene product] [ExTRI, NTNU.Curated; PMID 9226459]
- STAT1 (Signal transducer and activator of transcription 1-alpha/beta) induces transcription of [this gene product] [ExTRI, NTNU.Curated; PMID 22808166]
- Transcription factors without a cited paper, each regulates transcription of [this gene product]: NR2F2 [TFe, DoRothEA confidence A]

Intercellular roles and location: extracellular, intracellular, ligand, secreted

Target: APOC2
Identifier: P02655
Protein name: Apolipoprotein C-II